Mechanisms for reduced capsule synthesis in lysine decarboxylase deficient pneumococci
The Role of Cadaverine Synthesis on Pneumococcal Capsule and Protein Expression. Mary F. Nakamya, et al. Med Sci (Basel). 2018 Mar;6(1):8. PMC5872165, Figure 4

Mechanisms for reduced capsule synthesis in lysine decarboxylase deficient pneumococci. Deletion of lysine decarboxylase in pneumococci results in reduced capsule compared to wild type TIGR4 strain. Reduced capsule synthesis could be due to the reduced expression (shown in red) of capsular polysaccharide biosynthesis gene cps4A, the first gene in the cps locus in S. pneumoniae TIGR4 (A). The first four genes from the cps locus adjacent to the gene dexB that are conserved in all pneumococcal serotypes are shown. Our proteomics data indicates a shift in central metabolism (B) from glycolysis (yellow box) to the non-oxidative branch of pentose phosphate pathway (green box), due to increased expression (shown in blue) of transketolase (Tkt,). Reactions that involve multiple steps are represented by a broken line. Reduced expression of GlmU involved in the synthesis and increased expression of NagB involved in the degradation of UDP-GlcNAc could result in reduced concentration of UDP-GlcNAc. UDP-GlcNAc is a precursor for UDP-ManNAc, an acetylated sugar that is the constituent of the 4-sugar repeat unit of capsular polysaccharide in capsular serotype 4 (open oval). The net effect of these changes in pneumococcal gene and protein expression could result in the observed reduction in capsule biosynthesis in ΔcadA.

Text mining of the figure suggests these Homo sapiens genes: TKT, GBGT1
